Relations of Homo sapiens RIPK3 in INOH, through Pathway Commons
The pairs below are inferred automatically from reactions and complexes. Any citations are for those, not for the pair itself. Where INOH names a whole class, such as kinases, every member is listed, tested or not.

RIPK3 changes the state of AKT1 [PMID 13678960, 15996891, 16303314]; AKT2 [PMID 13678960, 15996891, 16303314]; AKT3 [PMID 13678960, 15996891, 16303314].
RIPK3 controls phosphorylation of AKT1 [PMID 15996891, 16303314]; AKT2 [PMID 15996891, 16303314]; AKT3 [PMID 15996891, 16303314].